Organism: Caenorhabditis elegans

Ligands in cell-cell communication lists:
dbl-1 (Protein dbl-1): listed by Armingol 2022; TGF-B signaling; secreted; BMP5 to TGF-B-R; literature supported

Receptor: drag-1
Protein name: Repulsive guidance molecule B homolog drag-1